GNAO1 (Homo sapiens): relations recorded in Comparative Toxicogenomics Database
This database curates links between chemicals and genes. Its gene-to-gene pairs are inferred by rule, often only because both genes are linked to the same chemical, so the cited papers may not show a direct effect.

GNAO1 has its expression controlled by FGF2 [PMID 37664457]; NOG [PMID 27188386]; TGFB1 [PMID 30165855].
GNAO1 is affected by 17beta-estradiol [PMID 30165855, 31614463]; Aflatoxin B2 alpha [PMID 30157460]; Arsenic [PMID 25304211]; CGP 52608 [PMID 28238834]; Cuprizon [PMID 34122009]; aflatoxin B1 [PMID 27153756]; aldehyde [PMID 25014914]; all-trans-retinoic acid [PMID 33167477]; arsenite(3-) [PMID 23974009]; atrazine [PMID 22378314]; benzo[a]pyrene [PMID 27901495, 30157460]; benzo[e]pyrene [PMID 30157460]; bisphenol A [PMID 33376534]; butanal [PMID 26079696]; cadmium atom [PMID 24376830]; cannabidiol [PMID 34122009]; cocaine [PMID 12629581]; diazinon [PMID 22964155]; dorsomorphin [PMID 27188386]; haloperidol [PMID 34122009]; ivermectin [PMID 32959892]; lead(0) [PMID 28903495]; methapyrilene [PMID 30157460]; nickel atom [PMID 23195993]; pentanal [PMID 26079696].
GNAO1 is affected by phenylmercury acetate [PMID 26272509, 27188386]; propanal [PMID 26079696]; sodium arsenite [PMID 34032870]; testosterone [PMID 1883394, 8125934, 16728719, 33359661]; trichostatin A [PMID 28542535]; triclosan [PMID 30510588]; valproic acid [PMID 23179753, 25979313].
GNAO1 is in a complex with RORA.